Relations of Homo sapiens GBA3 in HumanCyc, through Pathway Commons
The pairs below are inferred automatically from reactions and complexes. Any citations are for those, not for the pair itself.

GBA3 catalyses a step that precedes the step catalysed by ACER1 [PMID 17595169]; ACER2 [PMID 17595169]; ADPGK [PMID 11389701, 11784319, 12594539, 20728381, 22219026, 23168256]; ASAH1 [PMID 17595169]; ASAH2 [PMID 17595169]; B4GALT1 [PMID 11389701, 11947697]; B4GALT2 [PMID 9405390, 11389701]; GCK [PMID 1502186, 1545870, 1570017, 1871135, 7150652, 8325892 and 12 more]; H6PD [PMID 11389701, 19804362]; HK1 [PMID 1637300, 1871135, 7150652, 7655856, 8325892, 8786021 and 10 more]; HK2 [PMID 1871135, 2177945, 7150652, 8325892, 8786021, 9493266 and 9 more]; HK3 [PMID 1871135, 7150652, 8325892, 8786021, 9493266, 11389701 and 8 more]; HKDC1 [PMID 1871135, 7150652, 8325892, 8786021, 9493266, 11389701 and 7 more]; LALBA [PMID 11389701, 11947697]; UGCG [PMID 8643456, 17595169]; UGT8 [PMID 9125199, 17595169].
GBA3 controls consumption of beta-D-glucoside [PMID 11389701].
GBA3 controls production of D-aldohexose [PMID 17595169]; D-glucopyranose [PMID 11389701]; N-acylsphingosine [PMID 17595169].
GBA3 is affected by taurocholate [PMID 11389701].